PDCD5
Organism: Homo sapiens
Identifier: O14737
Protein name: Programmed cell death protein 5

Regulation collected from pathway and interaction resources:
CSNK2A1 (Casein kinase II subunit alpha) activates PDCD5 [HPRD, PhosphoSite, SIGNOR, Sparser, iPTMnet, phosphoELM; PMID 19616514, 26077467, 28051100]
PPEF1 (Serine/threonine-protein phosphatase with EF-hands 1) inhibits PDCD5 [SIGNOR; PMID 28051100]
Signalling regulators without a cited paper, each activates PDCD5: CDK4 [Wang]
CTNNB1 (Catenin beta-1) represses transcription of PDCD5 [TFactS; PMID 16959035]
KLF9 (Krueppel-like factor 9) induces transcription of PDCD5 [ExTRI, TRRUST, DoRothEA confidence D; PMID 24173774]
NFKB1 complex induces transcription of PDCD5 [ExTRI, NTNU.Curated; PMID 24343129]
NFKB1+NFKB2 complex induces transcription of PDCD5 [ExTRI, NTNU.Curated; PMID 24343129]
NFKB1+REL complex induces transcription of PDCD5 [ExTRI, NTNU.Curated; PMID 24343129]
NFKB1+RELA complex induces transcription of PDCD5 [ExTRI, NTNU.Curated; PMID 24343129]
NFKB1+RELB complex induces transcription of PDCD5 [ExTRI, NTNU.Curated; PMID 24343129]
NFKB2 complex induces transcription of PDCD5 [ExTRI, NTNU.Curated; PMID 24343129]
NFKB2+REL complex induces transcription of PDCD5 [ExTRI, NTNU.Curated; PMID 24343129]
NFKB2+RELA complex induces transcription of PDCD5 [ExTRI, NTNU.Curated; PMID 24343129]
NFKB2+RELB complex induces transcription of PDCD5 [ExTRI, NTNU.Curated; PMID 24343129]
REL complex induces transcription of PDCD5 [ExTRI, NTNU.Curated; PMID 24343129]
RELA complex induces transcription of PDCD5 [ExTRI, NTNU.Curated; PMID 24343129]
RELA (Transcription factor p65) induces transcription of PDCD5 [ExTRI, NTNU.Curated; PMID 24343129]
RELA+RELB complex induces transcription of PDCD5 [ExTRI, NTNU.Curated; PMID 24343129]
RELB complex induces transcription of PDCD5 [ExTRI, NTNU.Curated; PMID 24343129]
REL+RELA complex induces transcription of PDCD5 [ExTRI, NTNU.Curated; PMID 24343129]
REL+RELB complex induces transcription of PDCD5 [ExTRI, NTNU.Curated; PMID 24343129]
Phosphorylation at Ser119 by CSNK2A1 [HPRD, PhosphoSite, SIGNOR, Sparser, phosphoELM; PMID 19616514, 26077467]
Binding partners, no direction known: ACP5 [HPRD, SPIKE; PMID 16169070]; CEP126 [HPRD, SPIKE; PMID 16169070, 17145710]; EEF1G [HPRD, SPIKE; PMID 16169070]; KAT5 [HPRD, Lit-BM-17, SPIKE; PMID 16169070, 19308289]; LRIF1 [HPRD, SPIKE; PMID 16169070]; UTP14A [HPRD, SPIKE; PMID 16169070]; VHL [HINT, Lit-BM-17, SPIKE; PMID 17353931, 24469044, 17145710]

Intercellular roles and location: intracellular